cypermethrin
Apis mellifera carnica, Comparative Toxicogenomics Database, MeSH C017160

Cypermethrin results in increased expression of mRNA:
- ILP1, MMP1, MRJP1, MRJP2 (PMID 32683019)

Cypermethrin affects the expression of mRNA:
- SIMA (PMID 32683019)
